fluoranthene (part 1 of 4)
Mus musculus, Comparative Toxicogenomics Database, MeSH C007738

Fluoranthene results in decreased expression of mRNA:
- Aacs, Acsl3, Adgrd1, Cdc6, Cdon, Cemip, Cyp51, Dhcr24, Dhcr7, E2f8, Elovl6, Emx2, Fdft1, Fdps, Fgf18, Fzd2, Gadd45g, Gata2, Glrx, Gys1, H1f2, Hmgcr, Hmgcs1, Hsd17b7, Id1, Idi1, Il22ra1, Il6ra, Insig1, Ldlr, Lpin1, Lss, Mmab, Msmo1, Mvd, Nfyb, Nherf1, Nsdhl, Rdh11, Rhob, Sc5d, Scx, Sema7a, Smtnl2, Sorbs3, Sqle, Stard4, Thbd, Tlcd3a, Tlnrd1, Tmem254, Tmem86a, Tob1, Tuba1a, Txnip, Wnt9a (PMID 28329830)

Fluoranthene results in increased expression of mRNA:
- Adh7, Aldh3a1, Antxr2, Atoh8, Casp4, Chek2, Cldn25, Cpox, Cyp1b1, Cyp2b23, Dhrs9, Egr1, Fgf5, Gdnf, Gnb4, Gramd4, Gsdme, Irf1, Kansl2-ps, Klf9, Lrrc2, Map3k20, Mpp2, Muc6, Neurl3, Nqo1, Nr1h4, Nr3c1, Osbpl2, Phlda1, Pitpnc1, Ptgs2, Ptx3, Slc1a4, Tiparp, Traj61, Xdh (PMID 28329830)

Fluoranthene results in decreased expression of protein:
- Gja1 (PMID 30668803)

Fluoranthene results in decreased localization of protein:
- Gja1 (PMID 30668803)

Fluoranthene results in increased expression of protein:
- Trp53 (PMID 22120587)

Interactions in context:
- [1-methylanthracene co-treated with fluoranthene] results in decreased expression of ABCD1 mRNA (PMID 28329830)
- [1-methylanthracene co-treated with fluoranthene] results in increased expression of ABL2 mRNA (PMID 28329830)
- [1-methylanthracene co-treated with fluoranthene] results in increased expression of ABTB2 mRNA (PMID 28329830)
- [1-methylanthracene co-treated with fluoranthene] results in decreased expression of ACAD10 mRNA (PMID 28329830)
- [1-methylanthracene co-treated with fluoranthene] results in increased expression of ACBD3 mRNA (PMID 28329830)
- [1-methylanthracene co-treated with fluoranthene] results in increased expression of ACOT2 mRNA (PMID 28329830)
- [1-methylanthracene co-treated with fluoranthene] results in increased expression of ACSL4 mRNA (PMID 28329830)
- [1-methylanthracene co-treated with fluoranthene] results in decreased expression of ACY3 mRNA (PMID 28329830)
- [1-methylanthracene co-treated with fluoranthene] results in increased expression of ADAMTS1 mRNA (PMID 28329830)
- [1-methylanthracene co-treated with fluoranthene] results in increased expression of ADAMTS4 mRNA (PMID 28329830)
- [1-methylanthracene co-treated with fluoranthene] results in decreased expression of ADAMTS5 mRNA (PMID 28329830)
- [1-methylanthracene co-treated with fluoranthene] results in decreased expression of ADGRD1 mRNA (PMID 28329830)
- [1-methylanthracene co-treated with fluoranthene] results in increased expression of ADH1 mRNA (PMID 28329830)
- [1-methylanthracene co-treated with fluoranthene] results in increased expression of ADH7 mRNA (PMID 28329830)
- [1-methylanthracene co-treated with fluoranthene] results in decreased expression of ADI1 mRNA (PMID 28329830)
- [1-methylanthracene co-treated with fluoranthene] results in increased expression of AFF1 mRNA (PMID 28329830)
- [1-methylanthracene co-treated with fluoranthene] results in increased expression of AFG2A mRNA (PMID 28329830)
- [1-methylanthracene co-treated with fluoranthene] results in increased expression of AFTPH mRNA (PMID 28329830)
- [phenanthrene co-treated with fluoranthene co-treated with pyrene] results in increased expression of AHR mRNA (PMID 37888695)
- [1-methylanthracene co-treated with fluoranthene] results in decreased expression of AK4 mRNA (PMID 28329830)
- [1-methylanthracene co-treated with fluoranthene] results in decreased expression of AKR1C14 mRNA (PMID 28329830)
- [1-methylanthracene co-treated with fluoranthene] results in increased expression of ALDH3A1 mRNA (PMID 28329830)
- [1-methylanthracene co-treated with fluoranthene] results in decreased expression of ALKBH7 mRNA (PMID 28329830)
- [1-methylanthracene co-treated with fluoranthene] results in decreased expression of AMPD3 mRNA (PMID 28329830)
- [1-methylanthracene co-treated with fluoranthene] results in increased expression of ANGPTL4 mRNA (PMID 28329830)
- [1-methylanthracene co-treated with fluoranthene] results in increased expression of ANKRD11 mRNA (PMID 28329830)
- [1-methylanthracene co-treated with fluoranthene] results in decreased expression of ANKRD37 mRNA (PMID 28329830)
- [1-methylanthracene co-treated with fluoranthene] results in increased expression of ANTXR2 mRNA (PMID 28329830)
- [1-methylanthracene co-treated with fluoranthene] results in decreased expression of AP1S1 mRNA (PMID 28329830)
- [1-methylanthracene co-treated with fluoranthene] results in decreased expression of APLN mRNA (PMID 28329830)
- [1-methylanthracene co-treated with fluoranthene] results in increased expression of APOBR mRNA (PMID 28329830)
- [1-methylanthracene co-treated with fluoranthene] results in increased expression of ARAP2 mRNA (PMID 28329830)
- [1-methylanthracene co-treated with fluoranthene] results in increased expression of ARHGEF2 mRNA (PMID 28329830)
- [1-methylanthracene co-treated with fluoranthene] results in increased expression of ARHGEF28 mRNA (PMID 28329830)
- [1-methylanthracene co-treated with fluoranthene] results in increased expression of ARID5A mRNA (PMID 28329830)
- [1-methylanthracene co-treated with fluoranthene] results in decreased expression of ARL2BP mRNA (PMID 28329830)
- [1-methylanthracene co-treated with fluoranthene] results in increased expression of ARL5B mRNA (PMID 28329830)
- [1-methylanthracene co-treated with fluoranthene] results in decreased expression of ARRDC4 mRNA (PMID 28329830)
- [1-methylanthracene co-treated with fluoranthene] results in decreased expression of ARSJ mRNA (PMID 28329830)
- [1-methylanthracene co-treated with fluoranthene] results in increased expression of ASAP2 mRNA (PMID 28329830)
- [1-methylanthracene co-treated with fluoranthene] results in increased expression of ASCC3 mRNA (PMID 28329830)
- [1-methylanthracene co-treated with fluoranthene] results in increased expression of ATF3 mRNA (PMID 28329830)
- [1-methylanthracene co-treated with fluoranthene] results in increased expression of ATF4 mRNA (PMID 28329830)
- [1-methylanthracene co-treated with fluoranthene] results in decreased expression of ATOX1 mRNA (PMID 28329830)
- [1-methylanthracene co-treated with fluoranthene] results in decreased expression of ATP23 mRNA (PMID 28329830)
- [1-methylanthracene co-treated with fluoranthene] results in increased expression of AVL9 mRNA (PMID 28329830)
- [1-methylanthracene co-treated with fluoranthene] results in decreased expression of AXIN2 mRNA (PMID 28329830)
- [1-methylanthracene co-treated with fluoranthene] results in decreased expression of BBS7 mRNA (PMID 28329830)
- [1-methylanthracene co-treated with fluoranthene] results in increased expression of BCAR3 mRNA (PMID 28329830)
- [1-methylanthracene co-treated with fluoranthene] results in increased expression of BCL10 mRNA (PMID 28329830)
- [1-methylanthracene co-treated with fluoranthene] results in increased expression of BCL3 mRNA (PMID 28329830)
- SB 203580 inhibits the reaction [[1-methylanthracene co-treated with fluoranthene] results in increased expression of BCL3 mRNA] (PMID 28329830)
- [1-methylanthracene co-treated with fluoranthene] results in increased expression of BCL6 mRNA (PMID 28329830)
- [1-methylanthracene co-treated with fluoranthene] results in decreased expression of BCL9 mRNA (PMID 28329830)
- [1-methylanthracene co-treated with fluoranthene] results in increased expression of BDNF mRNA (PMID 28329830)
- [1-methylanthracene co-treated with fluoranthene] results in increased expression of BIRC3 mRNA (PMID 28329830)
- [1-methylanthracene co-treated with fluoranthene] results in increased expression of BLZF1 mRNA (PMID 28329830)
- [1-methylanthracene co-treated with fluoranthene] results in increased expression of BMP2K mRNA (PMID 28329830)
- [1-methylanthracene co-treated with fluoranthene] results in decreased expression of BNIP3 mRNA (PMID 28329830)
- [1-methylanthracene co-treated with fluoranthene] results in increased expression of BRD1 mRNA (PMID 28329830)
- [1-methylanthracene co-treated with fluoranthene] results in increased expression of BTAF1 mRNA (PMID 28329830)
- [1-methylanthracene co-treated with fluoranthene] results in increased expression of BTG1 mRNA (PMID 28329830)
- [1-methylanthracene co-treated with fluoranthene] results in increased expression of BTG2 mRNA (PMID 28329830)
- [1-methylanthracene co-treated with fluoranthene] results in decreased expression of C1RL mRNA (PMID 28329830)
- [1-methylanthracene co-treated with fluoranthene] results in decreased expression of CALM3 mRNA (PMID 28329830)
- [1-methylanthracene co-treated with fluoranthene] results in increased expression of CARS1 mRNA (PMID 28329830)
- [1-methylanthracene co-treated with fluoranthene] results in increased expression of CASP4 mRNA (PMID 28329830)
- [1-methylanthracene co-treated with fluoranthene] results in decreased expression of CASP6 mRNA (PMID 28329830)
- [1-methylanthracene co-treated with fluoranthene] results in decreased expression of CAVIN1 mRNA (PMID 28329830)
- [1-methylanthracene co-treated with fluoranthene] results in decreased expression of CAVIN3 mRNA (PMID 28329830)
- [1-methylanthracene co-treated with fluoranthene] results in decreased expression of CBY1 mRNA (PMID 28329830)
- [1-methylanthracene co-treated with fluoranthene] results in increased expression of CCDC186 mRNA (PMID 28329830)
- [1-methylanthracene co-treated with fluoranthene] results in increased expression of CCL2 mRNA (PMID 28329830)
- SB 203580 inhibits the reaction [[1-methylanthracene co-treated with fluoranthene] results in increased expression of CCL2 mRNA] (PMID 28329830)
- [1-methylanthracene co-treated with fluoranthene] results in increased expression of CCL7 mRNA (PMID 28329830)
- SB 203580 inhibits the reaction [[1-methylanthracene co-treated with fluoranthene] results in increased expression of CCL7 mRNA] (PMID 28329830)
- [1-methylanthracene co-treated with fluoranthene] results in increased expression of CCN1 mRNA (PMID 28329830)
- [1-methylanthracene co-treated with fluoranthene] results in decreased expression of CCNA2 mRNA (PMID 28329830)
- [1-methylanthracene co-treated with fluoranthene] results in decreased expression of CCND1 mRNA (PMID 28329830)
- [1-methylanthracene co-treated with fluoranthene] results in decreased expression of CCNE2 mRNA (PMID 28329830)
- [1-methylanthracene co-treated with fluoranthene] results in increased expression of CCNL1 mRNA (PMID 28329830)
- [1-methylanthracene co-treated with fluoranthene] results in increased expression of CCR7 mRNA (PMID 28329830)
- SB 203580 inhibits the reaction [[1-methylanthracene co-treated with fluoranthene] results in increased expression of CCR7 mRNA] (PMID 28329830)
- [1-methylanthracene co-treated with fluoranthene] results in increased expression of CCSER1 mRNA (PMID 28329830)
- [1-methylanthracene co-treated with fluoranthene] results in increased expression of CDC42EP3 mRNA (PMID 28329830)
- [1-methylanthracene co-treated with fluoranthene] results in decreased expression of CDC6 mRNA (PMID 28329830)
- [1-methylanthracene co-treated with fluoranthene] results in decreased expression of CDIPT mRNA (PMID 28329830)
- [1-methylanthracene co-treated with fluoranthene] results in increased expression of CDK18 mRNA (PMID 28329830)
- [1-methylanthracene co-treated with fluoranthene] results in increased expression of CDKN1A mRNA (PMID 28329830)
- SB 203580 inhibits the reaction [[1-methylanthracene co-treated with fluoranthene] results in increased expression of CDKN1A mRNA] (PMID 28329830)
- [1-methylanthracene co-treated with fluoranthene] results in decreased expression of CDKN2C mRNA (PMID 28329830)
- [1-methylanthracene co-treated with fluoranthene] results in decreased expression of CDON mRNA (PMID 28329830)
- [1-methylanthracene co-treated with fluoranthene] results in increased expression of CDR2 mRNA (PMID 28329830)
- [1-methylanthracene co-treated with fluoranthene] results in increased expression of CEBPB mRNA (PMID 28329830)
- [1-methylanthracene co-treated with fluoranthene] results in increased expression of CEBPD mRNA (PMID 28329830)
- [1-methylanthracene co-treated with fluoranthene] results in increased expression of CEBPG mRNA (PMID 28329830)
- [1-methylanthracene co-treated with fluoranthene] results in increased expression of CEBPZ mRNA (PMID 28329830)
- [1-methylanthracene co-treated with fluoranthene] results in decreased expression of CEBPZOS mRNA (PMID 28329830)
- [1-methylanthracene co-treated with fluoranthene] results in decreased expression of CENPX mRNA (PMID 28329830)
- [1-methylanthracene co-treated with fluoranthene] results in increased expression of CEP85L mRNA (PMID 28329830)
- [1-methylanthracene co-treated with fluoranthene] results in increased expression of CHAC1 mRNA (PMID 28329830)
- [1-methylanthracene co-treated with fluoranthene] results in increased expression of CHD2 mRNA (PMID 28329830)
- [1-methylanthracene co-treated with fluoranthene] results in increased expression of CHEK2 mRNA (PMID 28329830)
- [1-methylanthracene co-treated with fluoranthene] results in increased expression of CHIC2 mRNA (PMID 28329830)
- [1-methylanthracene co-treated with fluoranthene] results in increased expression of CHKA mRNA (PMID 28329830)
- [1-methylanthracene co-treated with fluoranthene] results in decreased expression of CHST12 mRNA (PMID 28329830)
- [1-methylanthracene co-treated with fluoranthene] results in increased expression of CLDN25 mRNA (PMID 28329830)
- [1-methylanthracene co-treated with fluoranthene] results in increased expression of CLEC2D mRNA (PMID 28329830)
- [1-methylanthracene co-treated with fluoranthene] results in increased expression of CLK1 mRNA (PMID 28329830)
- [1-methylanthracene co-treated with fluoranthene] results in increased expression of CLK4 mRNA (PMID 28329830)
- [1-methylanthracene co-treated with fluoranthene] results in increased expression of CMTR2 mRNA (PMID 28329830)
- [1-methylanthracene co-treated with fluoranthene] results in increased expression of CNNM4 mRNA (PMID 28329830)
- [1-methylanthracene co-treated with fluoranthene] results in decreased expression of COPRS mRNA (PMID 28329830)
- [1-methylanthracene co-treated with fluoranthene] results in increased expression of COQ10B mRNA (PMID 28329830)
- [1-methylanthracene co-treated with fluoranthene] results in decreased expression of COX20 mRNA (PMID 28329830)
- [1-methylanthracene co-treated with fluoranthene] results in increased expression of CPEB4 mRNA (PMID 28329830)
- [1-methylanthracene co-treated with fluoranthene] results in increased expression of CPOX mRNA (PMID 28329830)
- [1-methylanthracene co-treated with fluoranthene] results in decreased expression of CPT2 mRNA (PMID 28329830)
- [1-methylanthracene co-treated with fluoranthene] results in increased expression of CREB5 mRNA (PMID 28329830)
- [1-methylanthracene co-treated with fluoranthene] results in increased expression of CREBRF mRNA (PMID 28329830)
- [1-methylanthracene co-treated with fluoranthene] results in decreased expression of CRIP1 mRNA (PMID 28329830)
- [1-methylanthracene co-treated with fluoranthene] results in decreased expression of CSDC2 mRNA (PMID 28329830)
- [1-methylanthracene co-treated with fluoranthene] results in increased expression of CSGALNACT2 mRNA (PMID 28329830)
- [1-methylanthracene co-treated with fluoranthene] results in increased expression of CSRNP1 mRNA (PMID 28329830)
- [1-methylanthracene co-treated with fluoranthene] results in increased expression of CTTNBP2NL mRNA (PMID 28329830)
- [1-methylanthracene co-treated with fluoranthene] results in increased expression of CXCL1 mRNA (PMID 28329830)
- [1-methylanthracene co-treated with fluoranthene] results in increased expression of CXCL10 mRNA (PMID 28329830)
- [fluoranthene co-treated with pyrene co-treated with benz(a)anthracene co-treated with chrysene co-treated with benzo(b)fluoranthene co-treated with benzo(k)fluoranthene co-treated with Benzo(a)pyrene] results in increased expression of CYP1A1 mRNA (PMID 7750161)
- [fluoranthene co-treated with pyrene co-treated with benz(a)anthracene co-treated with chrysene co-treated with benzo(b)fluoranthene co-treated with benzo(k)fluoranthene co-treated with Benzo(a)pyrene] results in increased expression of CYP1A2 mRNA (PMID 7750161)
- [1-methylanthracene co-treated with fluoranthene co-treated with Benzo(a)pyrene] results in increased expression of CYP1B1 mRNA (PMID 29170806)
- [1-methylanthracene co-treated with fluoranthene] results in increased expression of CYP1B1 mRNA (PMID 28329830)
- [1-methylanthracene co-treated with fluoranthene] results in increased expression of D16ERTD472E mRNA (PMID 28329830)
- [1-methylanthracene co-treated with fluoranthene] results in increased expression of DDIT3 mRNA (PMID 28329830)
- [1-methylanthracene co-treated with fluoranthene] results in increased expression of DDIT4 mRNA (PMID 28329830)
- SB 203580 inhibits the reaction [[1-methylanthracene co-treated with fluoranthene] results in increased expression of DDIT4 mRNA] (PMID 28329830)
- [1-methylanthracene co-treated with fluoranthene] results in decreased expression of DDX5 mRNA (PMID 28329830)
- [1-methylanthracene co-treated with fluoranthene] results in decreased expression of DEFB1 mRNA (PMID 28329830)
- [1-methylanthracene co-treated with fluoranthene] results in decreased expression of DEXI mRNA (PMID 28329830)
- [1-methylanthracene co-treated with fluoranthene] results in decreased expression of DHCR24 mRNA (PMID 28329830)
- [1-methylanthracene co-treated with fluoranthene] results in decreased expression of DHCR7 mRNA (PMID 28329830)
- [1-methylanthracene co-treated with fluoranthene] results in increased expression of DHRS9 mRNA (PMID 28329830)
- [1-methylanthracene co-treated with fluoranthene] results in increased expression of DHX40 mRNA (PMID 28329830)
- [1-methylanthracene co-treated with fluoranthene] results in increased expression of DIP2C mRNA (PMID 28329830)
- [1-methylanthracene co-treated with fluoranthene] results in decreased expression of DIPK1A mRNA (PMID 28329830)
- [1-methylanthracene co-treated with fluoranthene] results in increased expression of DLG4 mRNA (PMID 28329830)
- [1-methylanthracene co-treated with fluoranthene] results in decreased expression of DLX2 mRNA (PMID 28329830)
- [1-methylanthracene co-treated with fluoranthene] results in decreased expression of DMAC2L mRNA (PMID 28329830)
- [1-methylanthracene co-treated with fluoranthene] results in increased expression of DNAJB9 mRNA (PMID 28329830)
- SB 203580 inhibits the reaction [[1-methylanthracene co-treated with fluoranthene] results in increased expression of DNAJB9 mRNA] (PMID 28329830)
- [1-methylanthracene co-treated with fluoranthene] results in increased expression of DNTTIP2 mRNA (PMID 28329830)
- [1-methylanthracene co-treated with fluoranthene] results in increased expression of DOT1L mRNA (PMID 28329830)
- [1-methylanthracene co-treated with fluoranthene] results in increased expression of DTHD1 mRNA (PMID 28329830)
- [1-methylanthracene co-treated with fluoranthene] results in increased expression of DUSP1 mRNA (PMID 28329830)
- [1-methylanthracene co-treated with fluoranthene] results in increased expression of DUSP16 mRNA (PMID 28329830)
- [1-methylanthracene co-treated with fluoranthene] results in increased expression of DUSP4 mRNA (PMID 28329830)
- [1-methylanthracene co-treated with fluoranthene] results in increased expression of DUSP5 mRNA (PMID 28329830)
- SB 203580 inhibits the reaction [[1-methylanthracene co-treated with fluoranthene] results in increased expression of DUSP5 mRNA] (PMID 28329830)
- [1-methylanthracene co-treated with fluoranthene] results in increased expression of DUSP6 mRNA (PMID 28329830)
- [1-methylanthracene co-treated with fluoranthene] results in increased expression of DUSP8 mRNA (PMID 28329830)
- [1-methylanthracene co-treated with fluoranthene] results in increased expression of EDN1 mRNA (PMID 28329830)
- [1-methylanthracene co-treated with fluoranthene] results in increased expression of EEA1 mRNA (PMID 28329830)
- [1-methylanthracene co-treated with fluoranthene] results in decreased expression of EEIG1 mRNA (PMID 28329830)
- [1-methylanthracene co-treated with fluoranthene] results in decreased expression of EFNA2 mRNA (PMID 28329830)
- [1-methylanthracene co-treated with fluoranthene] results in increased expression of EGFR mRNA (PMID 28329830)
- [1-methylanthracene co-treated with fluoranthene] results in decreased expression of EGLN1 mRNA (PMID 28329830)
- [1-methylanthracene co-treated with fluoranthene] results in increased expression of EGR1 mRNA (PMID 28329830)
- [1-methylanthracene co-treated with fluoranthene] results in increased expression of EGR2 mRNA (PMID 28329830)
- [1-methylanthracene co-treated with fluoranthene] results in decreased expression of EHD2 mRNA (PMID 28329830)
- [1-methylanthracene co-treated with fluoranthene] results in decreased expression of EHD3 mRNA (PMID 28329830)
- [1-methylanthracene co-treated with fluoranthene] results in decreased expression of EI24 mRNA (PMID 28329830)
- [1-methylanthracene co-treated with fluoranthene] results in decreased expression of EID1 mRNA (PMID 28329830)
- [1-methylanthracene co-treated with fluoranthene] results in increased expression of EID3 mRNA (PMID 28329830)
- [1-methylanthracene co-treated with fluoranthene] results in increased expression of EIF1A mRNA (PMID 28329830)
- [1-methylanthracene co-treated with fluoranthene] results in decreased expression of EIF1B mRNA (PMID 28329830)
- [1-methylanthracene co-treated with fluoranthene] results in increased expression of EIF2AK3 mRNA (PMID 28329830)
- [1-methylanthracene co-treated with fluoranthene] results in decreased expression of ELOF1 mRNA (PMID 28329830)
- [1-methylanthracene co-treated with fluoranthene] results in decreased expression of ELOVL1 mRNA (PMID 28329830)
- [1-methylanthracene co-treated with fluoranthene] results in decreased expression of ELOVL6 mRNA (PMID 28329830)
- [1-methylanthracene co-treated with fluoranthene] results in decreased expression of EMX2 mRNA (PMID 28329830)
- [1-methylanthracene co-treated with fluoranthene] results in increased expression of ENC1 mRNA (PMID 28329830)
- SB 203580 inhibits the reaction [[1-methylanthracene co-treated with fluoranthene] results in increased expression of ENC1 mRNA] (PMID 28329830)
- [1-methylanthracene co-treated with fluoranthene] results in decreased expression of ENTREP3 mRNA (PMID 28329830)
- [1-methylanthracene co-treated with fluoranthene] results in increased expression of EPC1 mRNA (PMID 28329830)
- [1-methylanthracene co-treated with fluoranthene] results in increased expression of EPC2 mRNA (PMID 28329830)
- [1-methylanthracene co-treated with fluoranthene] results in increased expression of EPHA2 mRNA (PMID 28329830)
- [1-methylanthracene co-treated with fluoranthene] results in increased expression of EREG mRNA (PMID 28329830)
- [1-methylanthracene co-treated with fluoranthene] results in increased expression of ERN1 mRNA (PMID 28329830)
- [1-methylanthracene co-treated with fluoranthene] results in increased expression of ERRFI1 mRNA (PMID 28329830)
- SB 203580 inhibits the reaction [[1-methylanthracene co-treated with fluoranthene] results in increased expression of ERRFI1 mRNA] (PMID 28329830)
- [1-methylanthracene co-treated with fluoranthene] results in increased expression of ETS2 mRNA (PMID 28329830)
- [1-methylanthracene co-treated with fluoranthene] results in increased expression of ETV5 mRNA (PMID 28329830)
- [1-methylanthracene co-treated with fluoranthene] results in increased expression of F3 mRNA (PMID 28329830)
